CPH1 regulon
Candida albicans SC5314, YEASTRACT+

Systematic name: C1_07370C_A
Product: homeodomain family transcription factor
Targets: 116 genes: 0 with DNA binding evidence, 116 with expression evidence, 0 with both
Sign: positive means that the factor raises the gene's expression

Northern blot - wt vs TF overexpression (indirect evidence; PMID 11595734). Strain SC5314. Condition: SS medium 25oC. Genes positively regulated (3):
DDR48, RBT4, SAP5

Northern blot - wt vs TF overexpression (indirect evidence; PMID 11595734). Strain SC5314. Condition: SS medium 37oC. Genes positively regulated (4):
DDR48, HWP1, RBT4, SAP5

Northern blot - wt vs TF mutant (indirect evidence; PMID 11595734). Strain SC5314. Condition: Lee's medium 37oC. Genes positively regulated (4):
ECE1, HWP1, HYR1, RBT4

Northern blot - wt vs TF mutant (indirect evidence; PMID 11595734). Strain SC5314. Condition: Lee's medium 25oC. Genes negatively regulated (2):
HSP12, WH11

Northern blot - wt vs TF mutant (indirect evidence; PMID 11595734). Strain SC5314. Condition: Lee's medium 37oC. Genes negatively regulated (3):
HSP12, RBT1, WH11

Northern blot - wt vs TF mutant (indirect evidence; PMID 11595734). Strain SC5314. Condition: Control 37oC. Genes negatively regulated (3):
HSP12, RBT1, WH11

Microarray analysis - wt vs TF mutant (indirect evidence; PMID 11595734). Strain SC5314. Condition: Lee's medium 37oC. Genes negatively regulated (2):
HSP12, WH11

Northern blot - wt vs TF mutant (indirect evidence; PMID 11595734). Strain SC5314. Condition: Serum 37oC. Genes positively regulated (2):
HWP1, RBT4

Northern blot - wt vs TF mutant (indirect evidence; PMID 11595734). Strain SC5314. Condition: Control 37oC. Genes positively regulated (3):
HWP1, HYR1, RBT4

Microarray analysis - wt vs TF mutant (indirect evidence; PMID 11595734). Strain SC5314. Condition: Lee's medium 37oC. Genes positively regulated (1):
HYR1

Northern blot - wt vs TF mutant (indirect evidence; PMID 11595734). Strain SC5314. Condition: Serum 37oC. Genes negatively regulated (1):
RBT1

Microarray analysis - wt vs TF mutant (indirect evidence; PMID 11595734). Strain SC5314. Condition: Control. Genes positively regulated (1):
SAP5

Microarray analysis - wt vs TF mutant (indirect evidence; PMID 11595734). Strain SC5314. Condition: Lee's medium 25oC. Genes negatively regulated (1):
SAP6

Microarray analysis - wt vs TF mutant (indirect evidence; PMID 11595734). Strain SC5314. Condition: Serum 37oC. Genes negatively regulated (1):
WH11

% MPA-sensitive cells (indirect evidence; PMID 11796627). Strain SC5314. Condition: intraperitoneal infection. Genes positively regulated (1):
SAP5

Northern blot - wt vs TF mutant (indirect evidence; PMID 12453219). Strain SC5314. Condition: SC + succinate at 30oC. Genes positively regulated (4):
CEK1, CEK2, FIG1, FUS1

Microarray analysis - wt vs TF mutant (indirect evidence; PMID 12492856). Strain SC5314. Condition: alfa-MEM 37.C. Genes positively regulated (7):
ALA1, C1_02730W_A, CHT2, CIP1, CR_06510W_A, INT1, SAL6

Microarray analysis - wt vs TF mutant (indirect evidence; PMID 12492856). Strain SC5314. Condition: Control. Genes positively regulated (12):
ALA1, ALS3, ALS9, C1_10350C_A, CHS2, CHS3, FGR23, GSL1, HWP2, KRE1, RTA4, SOF1

Microarray analysis - wt vs TF mutant (indirect evidence; PMID 12492856). Strain SC5314. Condition: alfa-MEM 25.C. Genes positively regulated (11):
ALS3, ALS4, C1_10810W_A, CIP1, CR_06980W_A, ENP1, FGR23, GSL1, HYR1, IFF11, RTA4

Microarray analysis - wt vs TF mutant (indirect evidence; PMID 12492856). Strain SC5314. Condition: Serum 37oC. Genes positively regulated (24):
ALS4, C1_07040C_A, C4_02660W_A, CHS3, CHS5, CHT2, CHT4, CIP1, CSA1, ENP1, FGR23, GSL1, HWP1, HYR1, IFF11, MET2, PGA13, PGA37, PHR1, RBT1, RBT4, RTA4, SOF1, TPK2

Microarray analysis - wt vs TF mutant (indirect evidence; PMID 12492856). Strain SC5314. Condition: Control. Genes negatively regulated (1):
CAP1

Microarray analysis - wt vs TF mutant (indirect evidence; PMID 12492856). Strain SC5314. Condition: alfa-MEM 37.C. Genes negatively regulated (2):
PGA13, YWP1

Northern blot - wt vs TF mutant (indirect evidence; PMID 12949183). Strain SC5314. Condition: SC medium + GlcNAc (2 %). Genes positively regulated (1):
GAP1

Northern blot - wt vs TF mutant (indirect evidence; PMID 16339733). Strain SC5314. Condition: alfa-MEM 37.C. Genes positively regulated (1):
CIP1

lacZ - wt vs TF mutant (indirect evidence; PMID 17540568). Strain SC5314. Condition: YNB + 2% galactose. Genes positively regulated (1):
GAL10

Microarray analysis - wt vs TF overexpression (indirect evidence; PMID 18467082). Strain SC5314. Condition: Serum 37oC. Genes negatively regulated (13):
ADK1, ARO10, C1_11850W_A, CBF1, CHA1, IRO1, LEU1, MRP20, NIP7, NOP15, PFK2, YTH1, YWP1

Microarray analysis - wt vs TF overexpression (indirect evidence; PMID 18467082). Strain SC5314. Condition: Control. Genes positively regulated (17):
AGO1, AGP2, ARO10, CR_00090C_A, CSP37, DDR48, GLK4, GPM2, HRT2, HWP1, IFD6, IHD1, PGA10, PGA54, PHO15, RBT4, RHD1

Microarray analysis - wt vs TF overexpression (indirect evidence; PMID 18467082). Strain SC5314. Condition: Serum 37oC. Genes positively regulated (28):
AGP2, C1_05160C_A, C5_03150W_A, CDC73, CSP37, DDR48, ECE1, GAP4, GCF1, GDH3, GLK4, GSY1, HWP1, IFD6, IHD1, PCK1, PFY1, PGA54, PHR1, RBT4, RHD3, RNH1, RPS12, SAP4, SAP5,
SAP6, SOD5, TPO3

Microarray analysis - wt vs TF overexpression (indirect evidence; PMID 18467082). Strain SC5314. Condition: Control. Genes negatively regulated (4):
C1_05160C_A, HIS3, IRO1, SNZ1

Northern blot - wt vs TF mutant (indirect evidence; PMID 18467082). Strain SC5314. Condition: YPD + 10% serum at 37oC. Genes positively regulated (3):
CHT2, ECE1, HWP1

Northern blot - wt vs TF mutant (indirect evidence; PMID 18467082). Strain SC5314. Condition: YPD + 10% serum at 37oC. Genes negatively regulated (1):
DDR48

Northern blot - wt vs TF mutant (indirect evidence; PMID 18467082). Strain SC5314. Condition: YPD 30.C. Genes negatively regulated (1):
DDR48

Western blot - wt vs TF mutant (indirect evidence; PMID 24628998). Strain SC5314. Condition: Modified Lee's medium + 0.1% glucose at 37oC. Genes positively regulated (1):
SAP5

Western blot - wt vs TF mutant (indirect evidence; PMID 24628998). Strain SC5314. Condition: Modified Lee's medium + 2% glucose at 37oC. Genes positively regulated (1):
SAP5

Northern blot - wt vs TF mutant (indirect evidence; PMID 25802233). Strain SC5314. Condition: YPD + 100 µg/mL 4-NQO at 30oC. Genes negatively regulated (1):
MDR1

RT-PCR - wt vs TF mutant (indirect evidence; PMID 26291891). Strain SC5314. Condition: SS medium at 37oC. Genes positively regulated (15):
ATP17, MGM1, C7_00120W_A, CHS1, CHS2, CHT3, ECE1, HWP1, HYR1, RBT4, RIM13, SAP5, SAP6, TIM9, UAP1

RT-PCR - wt vs TF mutant (indirect evidence; PMID 26291891). Strain SC5314. Condition: SS medium at 37oC. Genes negatively regulated (7):
CEK1, HST7, STE11, STE18, STE2, STE3, STE50

RT-PCR - wt vs TF mutant (indirect evidence; PMID 26291891). Strain SC5314. Condition: SD medium + 50 µM nikkomycin Z at 37oC. Genes positively regulated (5):
CHS1, CHS8, ECE1, HWP1, UAP1

RT-PCR - wt vs TF mutant (indirect evidence; PMID 27589033). Strain SC5314. Condition: YPD 30.C. Genes negatively regulated (1):
CEK1

Western blot - wt vs TF mutant (indirect evidence; PMID 27751952). Strain SC5314. Condition: Spider medium growth, 37.C. Genes negatively regulated (1):
GLR1

RT-PCR - wt vs TF mutant (indirect evidence; PMID 29371550). Strain SC5314. Condition: Growth on Caco2-cells + 0.25 microg/mL 2-bromo-2-chloro-2-(4-chlorophenylsulfonyl)-1-phenylethanone. Genes positively regulated (1):
KEX2

RT-PCR - wt vs TF mutant (indirect evidence; PMID 29371550). Strain SC5314. Condition: YPD growth + 0.25 microg/mL 2-bromo-2-chloro-2-(4-chlorophenylsulfonyl)-1-phenylethanone. Genes positively regulated (1):
KEX2

RT-PCR - wt vs TF mutant (indirect evidence; PMID 29726301). Strain SC5314. Condition: Lee's medium + 10 microM alfa-pheromone (?). Genes positively regulated (5):
C1_06150W_A, C2_02220C_A, C3_01260C_A, C4_03000C_A, MNN45

RT-PCR - wt vs TF mutant (indirect evidence; PMID 29726301). Strain SC5314. Condition: alpha-pheromone peptide treatment in white state cells. Genes positively regulated (5):
C1_06150W_A, C2_02220C_A, C3_01260C_A, C4_03000C_A, MNN45
